Ndufs4 PMID28327638
Organism: Mus musculus
Type: Gene Ontology causal activity model
Gene products: Ndufs4

Activities:
1. activity of Ndufs4 [mutant phenotype: PMID 28327638]
   is causally upstream of or within dopamine metabolic process [mutant phenotype: PMID 28327638]; psychomotor behavior [mutant phenotype: PMID 28327638]; cognition [mutant phenotype: PMID 28327638]; adult behavior [mutant phenotype: PMID 28327638]; respiratory system process [mutant phenotype: PMID 28327638]